MNXR101898: NAD transhydrogenase

Reaction: NADH + NADP(+) = NADPH + NAD(+)
Mass and charge balanced.
Compounds:
- NADH (MNXM10; chebi:57945), C21H27N7O14P2, charge -2, SMILES NC(=O)C1=CN([C@@H]2O[C@H](COP(=O)([O-])OP(=O)([O-])OC[C@H]3O[C@@H](N4C=NC5=C4N=CN=C5N)[C@H](O)[C@@H]3O)[C@@H](O)[C@H]2O)C=CC1
- NADP(+) (MNXM5; chebi:58349), C21H25N7O17P3, charge -3, SMILES NC(=O)C1=CC=C[N+]([C@@H]2O[C@H](COP(=O)([O-])OP(=O)([O-])OC[C@H]3O[C@@H](N4C=NC5=C4N=CN=C5N)[C@H](OP(=O)([O-])[O-])[C@@H]3O)[C@@H](O)[C@H]2O)=C1
- NADPH (MNXM738702; chebi:57783), C21H26N7O17P3, charge -4, SMILES NC(=O)C1=CN([C@@H]2O[C@H](COP(=O)([O-])OP(=O)([O-])OC[C@H]3O[C@@H](N4C=NC5=C4N=CN=C5N)[C@H](OP(=O)([O-])[O-])[C@@H]3O)[C@@H](O)[C@H]2O)C=CC1
- NAD(+) (MNXM8; chebi:57540), C21H26N7O14P2, charge -1, SMILES NC(=O)C1=CC=C[N+]([C@@H]2O[C@H](COP(=O)([O-])OP(=O)([O-])OC[C@H]3O[C@@H](N4C=NC5=C4N=CN=C5N)[C@H](O)[C@@H]3O)[C@@H](O)[C@H]2O)=C1
EC numbers: 1.6.1.1 (NAD(P)(+) transhydrogenase (Si-specific)); 1.6.1.2 (Transferred entry: 7.1.1.1); 1.6.1.3 (NAD(P)(+) transhydrogenase)

The same reaction in each source database:
- BiGG NADTRHD (NAD transhydrogenase): Nicotinamide adenine dinucleotide - reduced + Nicotinamide adenine dinucleotide phosphate = Nicotinamide adenine dinucleotide + Nicotinamide adenine dinucleotide phosphate - reduced
- BiGG NADTRHD2: H+ + Nicotinamide adenine dinucleotide + Nicotinamide adenine dinucleotide phosphate - reduced = Nicotinamide adenine dinucleotide - reduced + Nicotinamide adenine dinucleotide phosphate
- BiGG NNOR (NADPH:NAD+ oxidoreductase): Nicotinamide adenine dinucleotide - reduced + Nicotinamide adenine dinucleotide phosphate = Nicotinamide adenine dinucleotide + Nicotinamide adenine dinucleotide phosphate - reduced
- BiGG THD1_h (NAD(P) transhydrogenase (B-specific)): Nicotinamide adenine dinucleotide - reduced + Nicotinamide adenine dinucleotide phosphate = Nicotinamide adenine dinucleotide + Nicotinamide adenine dinucleotide phosphate - reduced
- KEGG R00112 (NADPH:NAD+ oxidoreductase): NADPH + NAD+ <=> NADP+ + NADH
- MetaCyc PYRNUTRANSHYDROGEN-RXN: NAD+ + NADPH <=> NADH + NADP+
- Rhea 11692: NAD(+) + NADPH = NADH + NADP(+)
- ModelSEED rxn00083 (NADPH:NAD+ oxidoreductase; H+-Thase; NAD transhydrogenase; NAD(P) transhydrogenase; NAD(P) transhydrogenase (AB-specific); NAD(P) transhydrogenase (B-specific); NAD(P)(+) transhydrogenase (AB-specific); NAD(P)(+) transhydrogenase (B-specific); NAD(P)+ transhydrogenase; NAD(P)+ transhydrogenase (AB-specific); NADH transhydrogenase; NADH-NADP-transhydrogenase; NADPH-NAD oxidoreductase; NADPH-NAD transhydrogenase; NADPH:NAD+ oxidoreductase (AB-specific); NADPH:NAD+ oxidoreductase (B-specific); NADPH:NAD+ transhydrogenase; Pyridine nucleotide transhydrogenase; R00112; Transhydrogenase; energy-linked transhydrogenase; nad(p)(+) transhydrogenase (b-specific); nicotinamide adenine dinucleotide (phosphate) transhydrogenase; nicotinamide nucleotide transhydrogenase; pyridine nucleotide transferase; pyridine nucleotide transhydrogenase): NAD + NADPH = NADH + NADP
- ModelSEED rxn27488 (Pyridine nucleotide transhydrogenase; 1.6.1.2-RXN.d; H+-Thase; NAD transhydrogenase; NAD(P) transhydrogenase; NAD(P) transhydrogenase (AB-specific); NAD(P) transhydrogenase (B-specific); NAD(P)(+) transhydrogenase (AB-specific); NAD(P)(+) transhydrogenase (B-specific); NAD(P)+ transhydrogenase; NAD(P)+ transhydrogenase (AB-specific); NADH transhydrogenase; NADH-NADP-transhydrogenase; NADPH-NAD oxidoreductase; NADPH-NAD transhydrogenase; NADPH:NAD+ oxidoreductase; NADPH:NAD+ oxidoreductase (AB-specific); NADPH:NAD+ oxidoreductase (B-specific); NADPH:NAD+ transhydrogenase; Transhydrogenase; energy-linked transhydrogenase; nad(p)(+) transhydrogenase (b-specific); nicotinamide adenine dinucleotide (phosphate) transhydrogenase; nicotinamide nucleotide transhydrogenase; pyridine nucleotide transferase; pyridine nucleotide transhydrogenase): NAD + NADPH = NADH + NADP
- ModelSEED rxn32580 (NAD(P)(+) transhydrogenase (B-specific); H+-Thase; NAD transhydrogenase; NAD(P) transhydrogenase; NAD(P) transhydrogenase (AB-specific); NAD(P) transhydrogenase (B-specific); NAD(P)(+) transhydrogenase (AB-specific); NAD(P)+ transhydrogenase; NAD(P)+ transhydrogenase (AB-specific); NADH transhydrogenase; NADH-NADP-transhydrogenase; NADPH-NAD oxidoreductase; NADPH-NAD transhydrogenase; NADPH:NAD+ oxidoreductase; NADPH:NAD+ oxidoreductase (AB-specific); NADPH:NAD+ oxidoreductase (B-specific); NADPH:NAD+ transhydrogenase; Pyridine nucleotide transhydrogenase; Transhydrogenase; energy-linked transhydrogenase; nad(p)(+) transhydrogenase (b-specific); nicotinamide adenine dinucleotide (phosphate) transhydrogenase; nicotinamide nucleotide transhydrogenase; pyridine nucleotide transferase; pyridine nucleotide transhydrogenase; rxn546_m): NAD + NADPH = NADH + NADP
- VMH NADTRHD: Nicotinamide adenine dinucleotide + Nicotinamide adenine dinucleotide phosphate - reduced => Nicotinamide adenine dinucleotide - reduced + Nicotinamide adenine dinucleotide phosphate
- VMH THD1: Nicotinamide adenine dinucleotide phosphate - reduced + Nicotinamide adenine dinucleotide => Nicotinamide adenine dinucleotide phosphate + Nicotinamide adenine dinucleotide - reduced
